Pathway figure: Diagrammatic presentation of Parkinson’s disease, cause, and role of phytochemicals to reverse the sign of PD
Paper: Neuroprotection: Targeting Multiple Pathways by Naturally Occurring Phytochemicals. Andleeb Khan, et al. Biomedicines. 2020 Aug;8(8):284. PMC7459826, F4

Caption: Diagrammatic presentation of Parkinson’s disease, cause, and role of phytochemicals to reverse the sign of PD. Mitochondrial dysfunction, oxidative stress, and uncontrolled cell death leads to the accumulation of Lewy bodies and resultant neuronal damage. Phytochemicals function with multiple targets. Curcumin targets the inducible nitric oxide synthase (iNOS) and regulates the ratio of BCL-2/BAX which leads to the restoration of mitochondrial function. Genistin increases the activity of SOD, Catalase, and GSH and protect the neurons from damage ignited by oxidative stress. Resveratrol inhibits the formation of Lewy body (aggregation of α-syn protein-a major cause of PD). Rutin protects the neuron by leading the anti-inflammatory pathway and EGCG inhibits the transcriptional factor NFκB and restores the normal function of mitochondria. EGCG also plays a role to inhibit DNA fragmentation. All over the activities of phytochemicals escape neurons from damage.
